MNXR201995: all-trans-pentaprenyl diphosphate:sn-3-O-(pentaprenyl)glycerol 1-phosphate pentaprenyltransferase

Reaction: diphosphate (MNXM11) + 2,3-bis-O-(geranylfarnesyl)-sn-glycerol 1-phosphate (MNXM1378081) = sn-3-(O-farnesylgeranyl)glycerol 1-phosphate (MNXM1378080) + (2E,6E,10E,14E)-geranylfarnesyl diphosphate (MNXM732668)
Mass and charge balanced.
EC numbers: 2.5.1.156 (geranylfarnesylglycerol-phosphate geranylfarnesyltransferase)

The same reaction in each source database:
- KEGG R13007 (all-trans-pentaprenyl diphosphate:sn-3-O-(pentaprenyl)glycerol 1-phosphate pentaprenyltransferase): all-trans-Pentaprenyl diphosphate + sn-3-O-(Farnesylgeranyl)glycerol 1-phosphate <=> 2,3-Bis-O-(geranylfarnesyl)-sn-glycerol 1-phosphate + Diphosphate
- MetaCyc RXN-23120: all-trans-pentaprenyl diphosphate + sn-3-(O-farnesylgeranyl)glycerol 1-phosphate => 2,3-bis-O-geranylfarnesyl-sn-glycerol 1-phosphate + diphosphate
- Rhea 73835: sn-3-(O-farnesylgeranyl)glycerol 1-phosphate + (2E,6E,10E,14E)-geranylfarnesyl diphosphate = 2,3-bis-O-(geranylfarnesyl)-sn-glycerol 1-phosphate + diphosphate
